Organism: Mus musculus
Source: PhosphoSitePlus regulatory sites

Modified sites with a known effect (3):
- T22 phosphorylation: RVIGGPVtPRKGPPK | domain PDE6_gamma | function: enzymatic activity, induced; phosphorylation | note: decreases phospho-ERK; regulates rod light response | PMID 12624098; 17138607
- T35 phosphorylation: PKFKQRQtRQFKSKP | domain PDE6_gamma | function: protein conformation; enzymatic activity, induced | PMID 17138607; 18305241
- T62 phosphorylation: PGMEGLGtDITVICP | domain PDE6_gamma | function: activity, induced; molecular association, regulation; phosphorylation | protein binding: GRK2 (induced) | note: leads to greater phospho-ERK; increases ERK phosphorylation | PMID 11502744; 12624098

Protein: Pde6g (phosphodiesterase 6G, cGMP-specific, rod, gamma)
Protein type: EC 3.1.4.35; Nucleotide Metabolism - purine; Phosphodiesterase
UniProt: P09174
